Organism: Pseudomonas fluorescens Pf-5
Source: RegPrecise 3
Regulator type: Transcription factor
Regulation mode: repressor
Size: 3 genes in 2 operons
Method: comparative genomics reconstruction; positions are relative to the first gene's start codon

Regulated operons:
- vanK. Site: TGTGGATCCATT at -203 (score 4.8). Genes: vanK (PFL_3480): 4-hydroxybenzoate/vanillate transporter.
- vanA-vanB. Sites: AATGGATCCATA at -150 (score 5); ACTGGATCCAAA at -128 (score 4.7); AATGGATCCATT at -44 (score 5.3). Genes: vanA (PFL_3471): Vanillate O-demethylase oxygenase subunit (EC 1.14.13.82); vanB (PFL_3472): Flavodoxin reductases (ferredoxin-NADPH reductases) family 1; Vanillate O-demethylase oxidoreductase (EC 1.14.13.-).

Regulon: VanR regulon
Biological process: Vanillate utilization
Effector: Vanillate
Regulator family: GntR/Others
Regulator locus tag: PFL_3473
Regulog: VanR - Pseudomonadaceae
